L-valine biosynthesis in Campylobacter jejuni subsp. jejuni serotype O:23/36 (strain 81-176)

Class: Amino-acid biosynthesis

Sub-pathway: L-valine from pyruvate
Step 2 of 4: Ketol-acid reductoisomerase (NADP(+)), gene ilvC (CJJ81176_0660), UniProt A1VYZ2, EC 1.1.1.86
  (2R)-2,3-dihydroxy-3-methylbutanoate + NADP(+) = (2S)-2-acetolactate + NADPH + H(+) [RHEA:22068]
  (2R,3R)-2,3-dihydroxy-3-methylpentanoate + NADP(+) = (S)-2-ethyl-2-hydroxy-3-oxobutanoate + NADPH + H(+) [RHEA:13493]
  Cofactors: Mg(2+)
  Evidence for the pathway: by sequence model
Step 3 of 4: Dihydroxy-acid dehydratase, gene ilvD (CJJ81176_0039), UniProt A1VX91, EC 4.2.1.9
  (2R)-2,3-dihydroxy-3-methylbutanoate => 3-methyl-2-oxobutanoate + H2O [RHEA:24809]
  (2R,3R)-2,3-dihydroxy-3-methylpentanoate => (S)-3-methyl-2-oxopentanoate + H2O [RHEA:27694]
  Cofactors: [2Fe-2S] cluster, Mg(2+)
  Evidence for the pathway: by sequence model
